RPS25 (Homo sapiens): relations recorded in Comparative Toxicogenomics Database
Gene-to-gene relations here were derived automatically, often by joining two papers through a shared chemical. They need not mean that one gene acts on the other.

RPS25 has its expression controlled by ESR1 [PMID 20884965]; FGF2 [PMID 37664457].
RPS25 has its state changed by AQP7 [PMID 11972053, 32406909]; AQP9 [PMID 11972053, 19341753, 32406909]; AS3MT [PMID 28537708, 32406909]; CTSL [PMID 23968587, 32406909]; GSTO1 [PMID 16930657, 32406909]; OGA; PNP [PMID 12928150, 19248796, 32406909]; SLCO1B1 [PMID 16479312, 32406909].
RPS25 is affected by 2-naphthylamine [PMID 18247414]; 4,4'-sulfonyldiphenol [PMID 34186270]; Arsenic Trioxide [PMID 20458559, 25419056]; Bisphenol B [PMID 34186270]; CGP 52608 [PMID 28238834]; Nicotine [PMID 18247414]; Resveratrol [PMID 23557933]; Selenium [PMID 19244175]; all-trans-retinoic acid [PMID 33167477]; antimycin A [PMID 33512557]; arsenite(3-) [PMID 32406909]; azoxystrobin [PMID 33512557]; benzo[a]pyrene [PMID 18247414, 19770486]; bisphenol A [PMID 37567409]; bisphenol F [PMID 34186270]; deguelin [PMID 33512557]; diethylstilbestrol [PMID 36621641]; doxorubicin [PMID 29385562]; enzyme inhibitor [PMID 23301498]; fenpyroximate [PMID 33512557]; genistein [PMID 20884965]; ivermectin [PMID 32959892]; ketoconazole [PMID 36621641]; paracetamol [PMID 22230336, 33387578]; perfluorooctanoic acid [PMID 26879310].
RPS25 is affected by picoxystrobin [PMID 33512557]; pyrimidifen [PMID 33512557]; ribonucleotide; rotenone [PMID 28374803, 33512557]; sodium arsenite [PMID 20050688, 30528433]; tebufenpyrad [PMID 33512557].
RPS25 is in a complex with G3BP1; RORA.